Rfx1 (MGI:MGI:105982)
Organism: Mus musculus
Type: Gene Ontology causal activity model

Annotated activities:
- Rfx1 has DNA binding [PMID 8224874]
Other statements:
- Rfx1 (located in nucleus) [PMID 35087169]